A lipid-related gene of Mus musculus (LIPID MAPS Proteome Database).

GO function: phosphatidylinositol-4,5-bisphosphate 5-phosphatase activity (IDA)
GO process: inositol phosphate dephosphorylation (IDA); phosphatidylinositol dephosphorylation (IDA); phosphatidylinositol metabolic process (IDA)
GO component: Golgi membrane (IDA)
Domains: Endonuclease/exonuclease/phosphatase; Inositol polyphosphate-related phosphatase

Together, these records describe Inpp5e, inositol polyphosphate-5-phosphatase E (Mus musculus).